Tyrosine metabolism in Acetobacter fabarum
Subsystem of Ankrah2021 - Genome scale metabolic model of Drosophila gut microbe Acetobacter fabarum (BioModels MODEL2002040002), a genome-scale metabolic model of Acetobacter fabarum. It holds 1 reaction and 4 genes.

1. 3,4-Dihydroxyphenylethyleneglycol NAD+ oxidoreductase, EC 1.1.1.1
   3,4-Dihydroxyphenylethyleneglycol + Nicotinamide adenine dinucleotide ⇌ 3,4-Dihydroxymandelaldehyde + H+ + Nicotinamide adenine dinucleotide - reduced  (cytoplasm)
   Genes: HK20_03165 or HK20_04920 or HK20_07230 or HK20_10545